MNXR154224: Sulphation of acetaminophen in hepatocytes

Reaction: adenosine 3',5'-bisphosphate (MNXM1103458) + paracetamol sulfate (MNXM3332) = 3'-phosphoadenylyl sulfate (MNXM1104555) + 4-acetamidophenol (MNXM1944)
Mass and charge balanced.
Compounds:
- adenosine 3',5'-bisphosphate (MNXM1103458; chebi:58343), C10H11N5O10P2, charge -4, SMILES NC1=NC=NC2=C1N=CN2[C@@H]1O[C@H](COP(=O)([O-])[O-])[C@@H](OP(=O)([O-])[O-])[C@H]1O
- paracetamol sulfate (MNXM3332; chebi:32635), C8H9NO5S, charge 0, SMILES CC(=O)NC1=CC=C(OS(=O)(=O)O)C=C1
- 3'-phosphoadenylyl sulfate (MNXM1104555; chebi:58339), C10H11N5O13P2S, charge -4, SMILES NC1=NC=NC2=C1N=CN2[C@@H]1O[C@H](COP(=O)([O-])OS(=O)(=O)[O-])[C@@H](OP(=O)([O-])[O-])[C@H]1O
- 4-acetamidophenol (MNXM1944; chebi:46195), C8H9NO2, charge 0, SMILES CC(=O)NC1=CC=C(O)C=C1

The same reaction in each source database:
- BiGG ACMPShc (Sulphation of acetaminophen in hepatocytes): H+ + Adenosine 3',5'-bisphosphate + Sulphate-conjugate-acetaminophen = 3'-Phosphoadenylyl sulfate + Acetaminophen/paracetamol
- VMH ACMPShc: Phosphoadenosine phosphosulfate + acetaminophen/ paracetamol => h + adenosine 3,5-bismonophosphate(4-) + sulphate-conjugate-acetaminophen
